Putrescine biosynthesis via L-ornithine pathway in Leishmania donovani

Class: Amine and polyamine biosynthesis

Sub-pathway: putrescine from L-ornithine
Step 1 of 1: Ornithine decarboxylase, UniProt P27116, EC 4.1.1.17
  L-ornithine + H(+) = putrescine + CO2 [RHEA:22964] PMID:7947774
  Cofactors: pyridoxal 5'-phosphate
  Regulation: Inhibited by antizyme (AZ) in response to polyamine levels. AZ inhibits the assembly of the functional homodimer by binding to ODC monomers and targeting them for ubiquitin-independent proteolytic destruction by the 26S proteasome (By similarity). Inhibited by 1-amino-oxy-3-aminopropane (APA, an isosteric analog of putrescine) (PubMed:17407445). Irreversibly inhibited by alpha-difluoromethylornithine (DFMO, a curative agent of West African sleeping sickness) (PubMed:17407445, PubMed:3098971).
